SynGO synapse annotation of Epb41l1
Organism: Rattus norvegicus
Type: Gene Ontology causal activity model
Rationale: Figure 6, 8: postembedding immunogold labeling of climbing fiber synapses localized protein 4.1N (EPB41L1) to the PSD from E19 until P7, while at later timepoints it was associated with intracellular organelles, the cytoskeleton, and the plasma membrane. Protein 4.1N could also be detected presynaptically. Figure 7: Protein 4.1N (and SAP97/DLG1) colocalized with GluR1 (GluA1/GRIA1) in Purkinje cells at early ages. Protein 4.1N (EPB41L1), a neuronal homolog of protein 4.1R, associates with actin cytoskeleton (PMID:10414974, PMID:11604393).. Experimental description: M&M: "postnatal Sprague-Dawley rats were used in these experiments" antibody: Rabbit polyclonal anti-4.1N (serum; m4.1N), peptide sequence: N-terminus of mouse 4.1N, source: PMID:10414974 to double-check the identity of the protein with street-name 4.1N; nucleotide BLAST of "CCTCTGTGAAGAGATCCTGG" primer used in northern blot in PMID:10414974 returns NM_001258331 as first hit (gene=EPB41L1)

Annotated activities:
1. activity of Epb41l1 [PMID 17335044]
   occurs in: postsynapse (part of parallel fiber to Purkinje cell synapse) [PMID 17335044]

Gene products: Epb41l1